L10_leader - Bacillales
Bacillales, RegPrecise 3

Biological process: Ribosome biogenesis
Regulator family: RF00557
Regulator type: RNA regulatory element
Genomes: Bacillus clausii KSM-K16 (2 genes); Oceanobacillus iheyensis HTE831 (2 genes); Bacillus subtilis subsp. subtilis str. 168 (2 genes); Bacillus cereus ATCC 14579 (2 genes); Geobacillus kaustophilus HTA426 (2 genes); Bacillus halodurans C-125 (2 genes); Bacillus licheniformis DSM 13 (2 genes); Bacillus pumilus SAFR-032 (2 genes); Paenibacillus sp. JDR-2 (2 genes); Bacillus amyloliquefaciens FZB42 (2 genes); Anoxybacillus flavithermus WK1 (2 genes)

Regulated gene orthologs, most conserved first:
- rplJ (50S ribosomal protein L10): 11 of 11 genomes (ABC0139, OB0109, BSU01040, BC0119, GK0095, BH0121, BLi00122, BPUM_0089, Pjdr2_5694, RBAM_001290, Aflv_0094)
- rplL (LSU ribosomal protein L7/L12 (P1/P2)): 11 of 11 genomes (ABC0140, OB0110, BSU01050, BC0120, GK0096, BH0122, BLi00123, BPUM_0090, Pjdr2_5693, RBAM_001300, Aflv_0095)
